Organism: Brucella abortus biovar 1 (strain 9-941)

Sub-pathway: O-acetyl-L-homoserine from L-homoserine
Step 1 of 1: Homoserine O-acetyltransferase, gene metAA (BruAb2_0737), UniProt Q577P3, EC 2.3.1.31
  L-homoserine + acetyl-CoA = O-acetyl-L-homoserine + CoA [RHEA:13701]
  Location: Cytoplasm
  Function: Transfers an acetyl group from acetyl-CoA to L-homoserine, forming acetyl-L-homoserine.
  Evidence for the pathway: by sequence model

Pathway: L-methionine biosynthesis via de novo pathway (amino-acid biosynthesis) in Brucella abortus biovar 1 (strain 9-941).
